Curated chemical-gene interactions, Comparative Toxicogenomics Database
Organism: Bos taurus

The compound results in decreased activity of protein:
- GSR (PMID 9175718)

Compound: 3-deoxyglucosone (MeSH C016350)
